Pathway figure: A) Interaction of mir15a/16-5p cluster and mir-7641 with targeted genes involved in intrinsic and extrinsic signalling pathways of apoptosis
Paper: Immunogenic cell death mediated TLR3/4-activated MSCs in U87 GBM cell line. Seyed Mahdi Emami Meybodi, et al. Heliyon. 2024 May 15;10(9). PMC11064142, F8
Text mining of the figure suggests these Homo sapiens genes: BAX, MIR15A, MEI1, MYC, CCNE1, ZBTB4, CDKN1B, VEGFA, E2F7, TLN1, MCL1, PCNA, PTEN, JUN, CCND1, BCL2, KRAS, BCL2L11

Caption: A) Interaction of mir15a/16-5p cluster and mir-7641 with targeted genes involved in intrinsic and extrinsic signalling pathways of apoptosis. As depicted above, the mir-15a/16 cluster contributes to apoptosis induction by suppressing anti-apoptotic genes such as Bcl-2 and Mc-1. Moreover, miR-16-5p probably inhibits glioma cell viability and invasion through miR-16-5p/Talin-1 (TLN1) Axis. It is worth mentioning that miR-15a and miR-16 can induce apoptosis and cell cycle arrest by suppressing cyclin D1 (CCND1). On the other hand, miR-7641, as an oncogenic miR, promotes tumour cell proliferation by improving intercellular communication. B) Network construction of top differentially expressed miRNAs (DE-miRNAs) and their target mRNAs
